Organism: Homo sapiens

Regulation collected from pathway and interaction resources:
- HHIP (Hedgehog-interacting protein) activates or inhibits [this gene product] [CancerCellMap, CellPhoneDB, Cui2007, DIP, HINT, HPRD, IntAct, Lit-BM-17, NetPath, SignaLink3, Wang; PMID 10050855, 11435703, 19561611, 19561609, 23331499]
- Signalling regulators without a cited paper, each inhibits [this gene product]: GAS1 [Wang]
- Signalling regulators without a cited paper, each activates [this gene product]: HHAT, SCUBE2 [KEGG-MEDICUS]

Intercellular roles and location: cell surface ligand, extracellular, intracellular, ligand, plasma membrane, secreted, transmembrane
NetPath pathways: Hedgehog
SignaLink pathways: Hedgehog

Target: DHH
Identifier: O43323
Protein name: Desert hedgehog protein